3,4-disuccinyl 1,2-5,6-dianhydrogalactitol
Mus musculus, Comparative Toxicogenomics Database, MeSH C044246

Effects on cell and tissue processes:
- [3,4-disuccinyl 1,2-5,6-dianhydrogalactitol co-treated with elmustine] results in decreased negative regulation of DNA biosynthetic process, in Cell Line, Tumor (PMID 2909289)
- [3,4-disuccinyl 1,2-5,6-dianhydrogalactitol co-treated with Methylnitrosourea] results in decreased negative regulation of DNA biosynthetic process, in Cell Line, Tumor (PMID 2909289)
- 3,4-disuccinyl 1,2-5,6-dianhydrogalactitol results in decreased negative regulation of DNA biosynthetic process, in Cell Line, Tumor (PMID 2909289)
